# Streptonigrin (USAN)
KEGG drug D05931
Also called: Rufocromomycin (INN); Nigrin (TN)

Properties:
  Formula: C25H22N4O8
  Exact mass: 506.1438
  Mol weight: 506.46
  Source: Streptomyces flocculus ATCC 13257

Efficacy:
  Antineoplastic

Comment:
  Same as: C02081

Cross-references:
  CAS: 3930-19-6
  PubChem: 47207589
  ChEBI: 9287
  LigandBox: D05931
  NIKKAJI: J2.203I
